Organism: Cricetulus griseus
Source: CORUM
Cell line: CHO cells
Purification: fluorescence technologies
Reference: PMID 23267088

Subunits (2):
- Gabbr1 (gamma-aminobutyric acid type B receptor subunit 1): gamma-aminobutyric acid type B receptor subunit 1 isoform X1
- Gabbr2 (gamma-aminobutyric acid type B receptor subunit 2): gamma-aminobutyric acid type B receptor subunit 2

Complex: G-protein-coupled receptor (GABBR1; GABBR2)
Depending on cellular conditions the protein complexes also appear as tetramers (dimers of dimers) and octamers (tetramers of dimers).
Synonyms: Gabbr1-Gabbr2 complex
Functions: GABA receptor complex; GABA receptor activity
